# endosome membrane
Organism: Homo sapiens
Source: Ramilowski location, location

Members (116):
1. ABCA2, ABCA5, ABCA7, ANKFY1, AP1G2, ARF6, ATG9A, ATP6V0A2, CD164, CD1A, CD1B, CD1C, CD1D, CD63, CD68, CHMP1A, CHMP5, CHMP6, CLCN3, CLCN5, CLCN6, CUBN, DIO3, DTNBP1, EGFR, EHD2, EHD3, FIG4, GGA1, GGA2, GGA3, GNPNAT1, GOLIM4, GRB14, HLA-DMA, HLA-DMB, HLA-DOA, HLA-DOB, HLA-DPA1, HLA-DPB1, HLA-DQA1, HLA-DQA2, HLA-DQB1, HLA-DQB2, HLA-DRA, HLA-DRB1, HLA-DRB5, IFITM3, ITM2B, KIF13A
2. LAMP1, LAMP2, LAMP5, MARCHF1, MARCHF2, MCOLN1, MRC1, NDFIP1, NDFIP2, NPC1, NTRK2, PARM1, PIKFYVE, PIP4P1, PIP4P2, PLIN3, PRAF2, RAB10, RAB22A, RABEPK, RET, RHOV, SCYL2, SLC11A2, SLC30A4, SLC48A1, SLC6A4, SLC9A6, SLC9A9, SNF8, SNX1, SNX10, SNX18, SNX20, SNX25, SORT1, SPG21, STARD3, STARD3NL, STEAP1, STEAP2, STEAP3, STX12, SUN2, TLR3, TM9SF2, TMBIM1, TMEM106B, TMEM59, TMEM9
3. TOM1L1, TPCN1, UBE2D3, USP8, VAC14, VAMP8, VPS25, VPS26A, VPS29, VPS45, VPS52, VPS53, VTA1, VTI1B, WDR44, ZNRF2